Schematic figure for sildenafil-mediated apoptotic sensitization pathways
Phosphodiesterase Type 5 (PDE5) Inhibitors Sensitize Topoisomerase II Inhibitors in Killing Prostate Cancer Through PDE5-Independent Impairment of HR and NHEJ DNA Repair Systems. Jo-Fan Chang, et al. Front Oncol. 2018;8:681. PMC6344441, F7

Schematic figure for sildenafil-mediated apoptotic sensitization pathways. Doxorubicin induces cell apoptosis, which is associated with DNA repair processing composed of both HR and NHEJ repair pathways. Sildenafil results in impairment of both repair systems that are evident by Rad51 down-regulation and its decreased foci formation in the nucleus in HR pathway, and a decrease of the DNA end-binding of Ku80 in NHEJ pathway. The combination treatment ultimately causes an enhanced decrease of anti-apoptotic Bcl-2 family members, leading to the activation of caspase cascades and cell apoptosis.

Automatic matches of the figure's words to Homo sapiens gene names (unchecked): CASP14, CASP2, BID, CASP12, CASP1, CASP9, CASP10, CASP6, CASP5, CASP8, CASP7, BCL2L1, CASP3, XRCC5, XRCC6, MCL1, RAD51, CASP4, BCL2, PRKDC, RPA2, RPA3, RPA1
